Operon: grcA
Species: Escherichia coli K-12 MG1655
Database: RegulonDB 14.5
Location: 2716066-2716449, reverse strand
Promoter sequences: the transcription start is the capital letter

Genes in order:
1. grcA (b2579): stress-induced alternate pyruvate formate-lyase subunit

Transcription units:
- grcA, from promoter grcAp1 (sigma70), start -74 from grcA, sequence tgtgtggtttttattgatttaaatcaaagattcaagggtgtttgaggagtatatatacacTcaagcaacaatggttttacc; activated by CRP-cyclic-AMP, ArcA-phosphorylated, FNR, Fis; repressed by [2Fe-2S] cluster, PdhR, FNR. Weak evidence, PMID 9767578, 23274360, 21272324.
- grcA, from promoter grcAp2, start -57 from grcA, sequence tttaaatcaaagattcaagggtgtttgaggagtatatatacactcaagcaacaatggtttTaccaattggccgcgacaggc. Weak evidence, PMID 9767578, 40049517.
